Organism: Escherichia coli str. K-12 substr. MG1655
Source: RegPrecise 3
Regulator type: RNA regulatory element
Size: 3 genes in 1 operons
Method: comparative genomics reconstruction; positions are relative to the first gene's start codon

Regulated operons:
Operon thrA-thrB-thrC
  Element: GAAACGCATTAGCAC... at -145 (score 118.5)
  thrA (b0002): Aspartokinase (EC 2.7.2.4) / Homoserine dehydrogenase (EC 1.1.1.3)
  thrB (b0003): Homoserine kinase (EC 2.7.1.39)
  thrC (b0004): Threonine synthase (EC 4.2.3.1)

Regulon: Thr_leader regulon
Biological process: Threonine biosynthesis
Regulator family: RF00506
Regulog: Thr_leader - Enterobacteriales
